Reaction: Short-RNA-Fragments = a single stranded DNA
Not balanced or not checked.

The same reaction in each source database:
- ModelSEED: Single-Stranded-DNAs = Short-RNA-Fragments

Names: RXN0-5021.c
EC numbers: 2.7.7.-
Source identifiers: ModelSEED rxn26088
MetaNetX MNXR177667
